Reaction: phenylacetyl-CoA + isopenicillin N + H2O = L-2-aminoadipate + penicillin G + H(+) + CoA
Mass and charge balanced.
Compounds:
- phenylacetyl-CoA (MNXM1104563; chebi:57390), C29H38N7O17P3S, charge -4, SMILES CC(C)(COP(=O)([O-])OP(=O)([O-])OC[C@H]1O[C@@H](N2C=NC3=C2N=CN=C3N)[C@H](O)[C@@H]1OP(=O)([O-])[O-])[C@@H](O)C(=O)NCCC(=O)NCCSC(=O)CC1=CC=CC=C1
- isopenicillin N (MNXM1192; chebi:58399), C14H20N3O6S, charge -1, SMILES CC1(C)S[C@@H]2[C@H](NC(=O)CCC[C@H]([NH3+])C(=O)[O-])C(=O)N2[C@H]1C(=O)[O-]
- H2O (WATER; mnx:WATER), H2O, charge 0, SMILES [H]O[H]
- L-2-aminoadipate (MNXM1368894; chebi:58672), C6H10NO4, charge -1, SMILES [NH3+][C@@H](CCCC(=O)[O-])C(=O)[O-]
- penicillin G (MNXM1812; chebi:51354), C16H17N2O4S, charge -1, SMILES CC1(C)S[C@@H]2[C@H](NC(=O)CC3=CC=CC=C3)C(=O)N2[C@H]1C(=O)[O-]
- H(+) (MNXM1; mnx:PROTON), H, charge 1, SMILES [H+]
- CoA (MNXM727276; chebi:57287), C21H32N7O16P3S, charge -4, SMILES CC(C)(COP(=O)([O-])OP(=O)([O-])OC[C@H]1O[C@@H](N2C=NC3=C2N=CN=C3N)[C@H](O)[C@@H]1OP(=O)([O-])[O-])[C@@H](O)C(=O)NCCC(=O)NCCS

The same reaction in each source database:
- KEGG: Isopenicillin N + Phenylacetyl-CoA + H2O <=> Penicillin G + L-2-Aminoadipate + CoA
- MetaCyc: phenylacetyl-CoA + isopenicillin N + H2O => coenzyme A + penicillin G + L-2-aminoadipate + H+
- Rhea: isopenicillin N + phenylacetyl-CoA + H2O = penicillin G + L-2-aminoadipate + CoA + H(+)
- ModelSEED: H2O + Phenylacetyl-CoA + Isopenicillin N = CoA + H+ + L-2-Aminoadipate + Penicillin G

Names: acyl-CoA:isopenicillin N N-acyltransferase; Acyl-CoA:isopenicillin N N-acyltransferase; R04868; acyl-coenzyme A:isopenicillin N acyltransferase; isopenicillin N:acyl-CoA: acyltransferase; isopenicillin-N N-acyltransferase
EC numbers: 2.3.1.164 (isopenicillin-N N-acyltransferase)
Source identifiers: KEGG R04868, MetaCyc 2.3.1.164-RXN, Rhea 20720, ModelSEED rxn03325
MetaNetX MNXR109177
